# post-GPI attachment to proteins factor 2
KEGG ortholog K23552
Symbol: PGAP2

Reactions catalysed
* C22964 + Stearoyl-CoA <=> C22965 + CoA (R13396)

Pathways
* Glycosylphosphatidylinositol (GPI)-anchor biosynthesis (map00563)
* Metabolic pathways (map01100)

Modules
* GPI-anchor remodeling (M00983)

Diseases
* Hyperphosphatasia with mental retardation syndrome (H01488)
* Inherited glycosylphosphatidylinositol deficiencies (H01489)

Functional classification
* KEGG Orthology (KO) > Brite Hierarchies > Protein families: genetic information processing > Membrane trafficking
* Membrane trafficking > Endoplasmic reticulum (ER) - Golgi transport > Others > Post-GPI attachment to proteins factors (PGAP)

Genes in model organisms
* Homo sapiens (human): PGAP2
* Mus musculus (house mouse): Pgap2
* Drosophila melanogaster (fruit fly): CG15880, PGAP2, CG7990
* Caenorhabditis elegans (nematode): pgap-2, ZK185.4
* Rattus norvegicus (rat): Pgap2
* Danio rerio (zebrafish): pgap2

Cross-references
* TC: 9.B.131.1

References
* Lorenzi MV et al. Human FRAG1 encodes a novel membrane-spanning protein that localizes to chromosome 11p15.5, a region of frequent loss of heterozygosity in cancer. Genomics 62:59-66 (1999) doi:10.1006/geno.1999.5980
